Curated chemical-gene interactions, Comparative Toxicogenomics Database
Organism: Rattus norvegicus

Interactions in context:
- the compound binds to and results in decreased activity of ACHE protein (PMID 27551891)

Compound: Cholinesterase Inhibitors (MeSH D002800)
